EC 6.4.1.2: acetyl-CoA carboxylase (BRENDA) (part 17 of 18)
Reaction: ATP + acetyl-CoA + HCO3- = ADP + phosphate + malonyl-CoA

Cloning:
- ACC1 and ACC2 expression analysis; Mus musculus [Schreurs 2009]
- ACCase genotyping, frequencies of plants resistant to two broadly used ACCase inhibitors, identification of seven mutant, resistant ACCase alleles, referred to as C-L1781, T-L1781, C-C2027, T-C2027, N2041, G2078 and A2096. Resistance and ACCase allele distribution patterns are characterized by mosaicism, and not endowed by mutant ACCase alleles, overview; Alopecurus myosuroides [Delye 2010]
- ACCase genotyping, overview; Alopecurus myosuroides [Petit 2010]
- biotin-containing subunit, expression in Escherichia coli; Arabidopsis thaliana [Ke 1997]
- carboxyl transferase domain; Saccharomyces cerevisiae [Zhang 2003]
- carboxyltransferase and biotin carboxylase subunit, expressed in Escherichia coli; Myxococcus xanthus [Kimura 2000]
- cloning and expression of the CT domain comprising residues 1476-2233; Saccharomyces cerevisiae [Xiang 2009]
- DNA and amino acid sequence determination and analysis; Gallus gallus, Escherichia coli, Saccharomyces cerevisiae, Caenorhabditis elegans, Ciona intestinalis, Danio rerio, Caenorhabditis briggsae, Takifugu rubripes [Barber 2005]
- DNA and amino acid sequence determination and analysis of the plastidic isozyme; Nicotiana tabacum [Sasaki 2004]
- DNA and amino acid sequence determination and analysis of the plastidic isozyme, genes accA-accD encode the 4 subunits, expression of the carboxyltransferase subunit; Pisum sativum [Sasaki 2004]
- DNA and amino acid sequence determination and analysis, alternative splicing, overview; Ovis aries, Rattus norvegicus [Barber 2005]
- DNA and amino acid sequence determination and analysis, alternative splicing, the gene encoding isozyme ACC-beta is located on chromosome 12q24, overview; Homo sapiens [Barber 2005]
- DNA and amino acid sequence determination and analysis, chromosome 12 of all genotypes contains an ACACA pseudogene named acaca-psi, alternative splicing, overview; Mus musculus [Barber 2005]
- DNA and amino acid sequence determination and analysis, genotyping; Alopecurus myosuroides [Delye 2008]
- DNA and amino acid sequence determination and analysis, one gene encodes both isozymes, alternative splicing, long and short enzyme forms with different subcellular localization; Drosophila melanogaster [Barber 2005]
- DNA and amino acid sequence determination and analysis, sequence determination of promoter III of the goat gene encoding the enzyme, genotyping of 211 samples of different races for the single nucleotide polymorphism C5493T, realtive allele frequency, overview; Capra hircus [Federica 2008]
- DNA of different subunits imported into isolated chloroplast from Pisum sativum, proteins expressed in Escherichia coli accumulate in inclusion bodies; Glycine max [Reverdatto 1999]
- each subunit individually cloned, carboxyl transferase expressed in Escherichia coli; Metallosphaera sedula [Hugler 2003]
- expressed as His-tag fusion preteon in Escherichia coli Rosetta DE3; Homo sapiens [Travers 2003]
- expressed in ACCase deficient yeast; Zea mays [Zagnitko 2001]
- expressed in baculovirus-infected High Five insect cells as N-terminal His-tagged fusion proteins; Homo sapiens, Rattus norvegicus [Keil 2010]
- expressed in Escherichia coli as a His-tagged fusion protein; Klebsiella pneumoniae, Acinetobacter baumannii [Alves 2011]
- expressed in Escherichia coli BL21 lambda(DE3) cells; Streptomyces coelicolor [Arabolaza 2010]
- expressed in Sf9 cells; Rattus norvegicus, Homo sapiens [Cheng 2007]
- expressed in Sf9 insect cells; Homo sapiens [Chonan 2011]
- expressed in Trichoplusia ni cells; Homo sapiens [Kim 2007]
- expression analysis of biotin-related genes in leukocytes related to biotin deficiency, overview; Homo sapiens [Vlasova 2005]
- expression analysis of genes involved in energy metabolism, including gene Acc2, in wild-type and Acc2-knockout mutant mice; Mus musculus [Oh 2005]
- expression in Bombyx mori; Homo sapiens [Hwang 2014]
- expression in Spodoptera frugiperda Sf9 cells using the baculovirus transfection method; Homo sapiens [Kaushik 2009]
- expression of His-tagged enzyme in Escherichia coli strain XL 1-Blue; Bacillus subtilis [Freiberg 2004]
- expression of His-tagged enzyme subunits AccA and AccD in Escherichia coli strain XL 1-Blue; Staphylococcus aureus [Freiberg 2004]
- expression of His-tagged enzyme subunits AccA and AccD in strain XL 1-Blue; Escherichia coli [Freiberg 2004]
- expression of Myc-tagged wild-type and mutant enzymes in Bosc cells; Homo sapiens [Ray 2009]
- expression of subunits AccA2, AccB, and AccE, and of mutant AccB in Escherichia coli; Streptomyces coelicolor [Diacovich 2004]
- expression of the BC domains in Escherichia coli strain BL21(DE3); Pyricularia grisea, Phytophthora infestans [Weatherly 2004]
- expression of the His-tagged carboxyltransferase domain comprising residues 1548-2346 in Escherichia coli; Homo sapiens [Zhang 2004b]
- functional expression of the full length enzyme, and expression of the His-tagged BC domain in Escherichia coli; Ustilago maydis [Weatherly 2004]
- gene ACC1, DNA and amino acid sequence determination of wild-type and mutants acc1, gk, and pas; Arabidopsis thaliana [Baud 2004]
- gene accD, constitutive expression, transcription analysis, DNA and amino acid sequence determination and analysis; Solanum tuberosum [Lee 2004]
- gene dedB, i.e. accD, encoding the beta subunit of the carboxyltransferase; Escherichia coli [Sasaki 2004]
- gene hfa1, expression analysis, complementation of an acc1-defective mutant yeast strain; Saccharomyces cerevisiae [Hoja 2004]
- genes acc1 and acc2, Oryza sativa lacks the accD gene which encodes for the biotin carboxyl carrier protein in plants other than the Gramineae; Oryza sativa [Sasaki 2004]
- genes acc1 and acc2, Triticum aestivum lacks the accD gene which encodes for the biotin carboxyl carrier protein in plants other than the Gramineae; Triticum aestivum [Sasaki 2004]
- genes accA, accB, accC, and accD, operon accBC shows nonlinear response to the gene copy number so that 50 or more copies result in an only 2-3fold increase in subunits AccB and AccC, AccB is a negative regulator for transcription of the accBC operon; Escherichia coli [James 2004]
- humanized mutant of yeast CT domain is expressed in Escherichia coli; Saccharomyces cerevisiae [Rajamohan 2011]
- isoform ACC2; Homo sapiens [Abu-Elheiga 1997]
- multiple acety-CoA carboxylase transcripts; Ovis aries [Barber 1995]
- overexpression of a biotin-domain peptide from the biotin carboxy carrier protein of acetyl-CoA carboxylase; Escherichia coli [Chapman-Smith 1994]
- overexpression of isozyme ACC1 in the amyloplast of Solanum tuberosum tubers using the Agrobacterium transfection system; Arabidopsis thaliana [Klaus 2004]
- overexpression of the His-tagged biotin carboxylase domain in Escherichia coli strain BL21(DE3) and as selenomethionyl enzyme in strain B834(DE3); Saccharomyces cerevisiae [Shen 2004]
- regulation of acc expression, overview; Escherichia coli, Homo sapiens [Tong 2005]
- subunit BCCP is encoded by 2 genes, while the other 3 subunits are single gene-encoded; Arabidopsis thaliana [Sasaki 2004]

Purification:
- 2 isoforms: non-mesophyll chloroplast form and mesophyll chloroplast form; Zea mays [Herbert 1994]
- 478fold by ammonium sulfate fractionation, ion exchange chromatography, ultrafiltration, and gel filtration; Rhizobium etli [Dunn 2004]
- acetyl-CoA carboxylase I and acetyl-CoA carboxylase II; Zea mays [Nikolau 1984, Egli 1993]
- beta subunit of the carboxyltransferase; Escherichia coli [Sasaki 2004]
- c-Myc-5 monoclonal IgG column chromatography and Sephacryl S-300 gel filtration; Rattus norvegicus, Homo sapiens [Cheng 2007]
- hindlimb muscle; Rattus norvegicus [Trumble 1995]
- large-scale purification of of intact 156-residue biotin carboxyl carrier subunit of the acetyl-CoA carboxylase and the truncated 87000 residue COOH-terminal fragment; Escherichia coli [Nenortas 1996]
- native enzyme from liver by two steps of ammonium sulfate fractionation, and anion exchange chromatography; Rattus norvegicus [Chen 2009]
- Ni affinity resin column chromatography, Q Sepharose HP column chromatography, and Superdex 200 gel filtration; Homo sapiens [Kim 2007]
- Ni-affinity column chromatography and gel filtration; Homo sapiens, Rattus norvegicus [Keil 2010]
- of the biotin-domain peptide; Escherichia coli [Chapman-Smith 1994]
- partial; Pisum sativum, Chloroflexus aurantiacus [Kozaki 1999, Hugler 2003]
- partial purification of the carboxyltransferase subunit; Pisum sativum [Sasaki 2004]
- partially from liver by avidin affinity chromatography including a batch step; Rattus norvegicus [Freiberg 2004]
- partially from young leaves by ammonium sulfate fractionation; Setaria viridis, Eleusine indica [Shukla 2004]
- rapid purification is of particular use in the isolation of acetyl CoA carboxylase from plant tissues which are prone to proteolysis; Brassica napus [Slabas 1985]
- recombinant CT domain comprising residues 1476-2233; Saccharomyces cerevisiae [Xiang 2009]
- recombinant enzyme from Sf9 insect cells by ammonium sulfate fractionation and anion exchange chromatography; Homo sapiens [Kaushik 2009]
- recombinant full length enzyme and His-tagged BC domain from Escherichia coli, the latter by nickel affinity chromatography; Ustilago maydis [Weatherly 2004]
- recombinant His-tagged biotin carboxylase domain from Escherichia coli strain BL21(DE3) by nickel affinity chromatography, anion exchange chromatography, and gel filtration; Saccharomyces cerevisiae [Shen 2004]
- recombinant His-tagged carboxyltransferase domain comprising residues 1548-2346 from Escherichia coli by nickel affinity and ion exchange chromatography; Homo sapiens [Zhang 2004b]
- recombinant His-tagged enzyme from Escherichia coli strain XL 1-Blue by nickel affinity chromatography; Bacillus subtilis [Freiberg 2004]
- recombinant His-tagged enzyme subunits AccA and AccD from Escherichia coli strain XL 1-Blue by nickel affinity chromatography; Staphylococcus aureus [Freiberg 2004]
- recombinant His-tagged enzyme subunits AccA and AccD from strain XL 1-Blue by nickel affinity chromatography; Escherichia coli [Freiberg 2004]
- recombinant protein from Escherichia coli using His-tag; Homo sapiens [Travers 2003]
- resource Q column chromatography; Homo sapiens [Chonan 2011]
- separation of two isoforms; Zea mays, Alopecurus myosuroides, Festuca rubra [Price 2003]
- Sephadex G-25 gel filtration; Dinebra chinensis [Pornprom 2006]
- Streptavidin column chromatography and Superose 6 gel filtration; Acidianus brierleyi [Chuakrut 2003b]
- using Ni-NTA chromatography; Klebsiella pneumoniae, Acinetobacter baumannii [Alves 2011]

Application:
- agriculture (in a biotype resistant to five ACCase inhibitor herbicides tested the transcription of ACCase is 3.4-9.3 times higher than in the susceptible biotype. ACCase gene copy number is 5-7 times higher in the resistant compared with the susceptible biotype. ACCase gene overexpression is directly related to the increase of the ACCase gene copy number); Digitaria sanguinalis [Laforest 2017]
- agriculture (the enzyme is a target for development of herbicides); Hordeum vulgare, Arabidopsis thaliana, Oryza sativa [Tong 2005]
- biofuel production (Saccharomyces cerevisiae is engineered to produce fatty acid-derived biofuels and chemicals from simple sugars. All three primary genes involved in fatty acid biosynthesis, namely ACC1, FAS1 and FAS2 are overexpressed. Combining this metabolic engineering strategy with terminal converting enzymes (diacylglycerol-acyltransferase,fatty acyl-CoA thioesterase,fatty acyl-CoA reductase, and wax ester synthase for TAG,fatty acid, fatty alcohol and FAEE production, respectively) improves the production levels of all biofuel molecules and chemicals, Saccharomyces cerevisiae provides a compelling platform for a scalable, controllable and economic route to biofuel molecules and chemicals); Saccharomyces cerevisiae [Runguphan 2014]
- biotechnology (the enzyme is a target for development of herbicides); Hordeum vulgare, Arabidopsis thaliana, Oryza sativa [Tong 2005]
- drug development (inhibition of ACC demonstrates promising therapeutic potential for treating obesity and type 2 diabetes mellitus in transgenic mice and preclinical animal models); Homo sapiens [Chonan 2009]
- drug development (the enzyme is a target for drug development in case of obesity, diabetes, and other symptoms of the metabolic syndrome); Homo sapiens [Tong 2005]
- drug development (the enzyme is a target for drug development in treatment of obesity); Homo sapiens [Haque 2009]
- drug development (the structure of the enzyme's active site can be used for drug discovery); Saccharomyces cerevisiae [Zhang 2004b]
- medicine (possible use of ACC inhibitors for diabetes therapy); Rattus norvegicus [Ronnebaum 2008]
- pharmacology (pharmacological inhibition of the ACC system is of potential use for treatment of key components of the metabolic syndrome, plasma and hepatic metabolic parameters after fasting and after the hyperinsulinaemic euglycaemic clamp, overview); Mus musculus [Schreurs 2009]
- synthesis (expression in Bombyx mori using the silkworm NPV bacmid system. Recombinant protein shows biotinylation capacity,and exhibits posttranslational biotinylation and phosphorylation); Homo sapiens [Hwang 2014]

Names used:
- c.f. EC 6.4.1.3; Rhizobium etli [Dunn 2004]
- the enzyme belongs to the family of biotin-dependent carboxylases; Gallus gallus, Drosophila melanogaster, Escherichia coli, Saccharomyces cerevisiae, Ovis aries, Caenorhabditis elegans, Ciona intestinalis, Danio rerio, Caenorhabditis briggsae, Takifugu rubripes, Homo sapiens, Rattus norvegicus, Mus musculus, Hordeum vulgare, Arabidopsis thaliana, Schizosaccharomyces pombe, Streptomyces coelicolor, Oryza sativa, Toxoplasma gondii [Barber 2005, Tong 2005]
- ACACA; Capra hircus, Homo sapiens, Mus musculus [Federica 2008, Monteuuis 2017]
- ACACB; Homo sapiens [Hwang 2014]
- ACC; Homo sapiens, Pyricularia grisea, Ustilago maydis, Phytophthora infestans, Streptomyces coelicolor, Rhizobium etli, Saccharomyces cerevisiae, Gallus gallus, Drosophila melanogaster, Escherichia coli, Ovis aries, Caenorhabditis elegans, Ciona intestinalis, Danio rerio, Caenorhabditis briggsae, Takifugu rubripes, Rattus norvegicus, Mus musculus, Hordeum vulgare, Arabidopsis thaliana, Schizosaccharomyces pombe, Oryza sativa, Toxoplasma gondii, Staphylococcus aureus, Bacillus subtilis, Bos taurus, Trypanosoma brucei [Baez-Saldana 2004, Weatherly 2004, Diacovich 2004, Dunn 2004, Shen 2004, Barber 2005, Tong 2005, James 2004, Freiberg 2004, Zhang 2004a, Zhang 2004b, Chen 2007, Wright 2006, Shinde 2008, Gybina 2008, Cao 2008, Cesquini 2008, Swierczynski 2008, Benson 2008, Chen 2009, Scaglia 2009, Xiang 2009, Arabolaza 2010, Bengtsson 2011, Vigueira 2011]
- ACC; further papers [Rajamohan 2011]
- ACC (structural organization of the ACC multienzyme into distinct biotinoyl carboxyl carrier protein, biotin carboxylase, and carboxyltransferase components); Staphylococcus aureus, Escherichia coli [Bilder 2006]
- ACC-1; Homo sapiens [Brownsey 2006]
- ACC-2; Rattus norvegicus [Brownsey 2006]
- ACC1; Solanum tuberosum, Arabidopsis thaliana, Homo sapiens, Rattus norvegicus, Mus musculus, Saccharomyces cerevisiae, Digitaria sanguinalis [Klaus 2004, Zhang 2004b, Tong 2006, Cheng 2007, Ronnebaum 2008, Haque 2009, Chonan 2009, Corbett 2010, Schreurs 2009, Kamata 2012a, Kamata 2012b, Galdieri 2012, Bourbeau 2013, Monteuuis 2017, Hunkeler 2016, Laforest 2017, Runguphan 2014]
- ACC1 (isoform); Homo sapiens, Rattus norvegicus [Chonan 2010, Chonan 2011, Keil 2010, Spencer 2011]
- ACC1 (or ACACA, isoform); Homo sapiens [Bengtsson 2011]
- Acc1a; Amphidinium carterae [Haq 2017]
- Acc1b; Amphidinium carterae [Haq 2017]
- Acc1p; Saccharomyces cerevisiae [Hoja 2004]

References:
[Slabas 1985] Slabas, A.R.; Hellyer, A. Rapid purification of a high molecular weight subunit polypeptide form of rape seed acetyl CoA carboxylase (1985), Plant Sci., 39, 177-182.
[Nikolau 1984] Nikolau, B.J.; Hawke, J.C. Purification and characterization of maize leaf acetyl-coenzyme A carboxylase (1984), Arch. Biochem. Biophys., 228, 86-96.
[Egli 1993] Egli, M.A.; Gegenbach, B.G.; Gronwald, J.W.; Somers, D.A.; Wyse, D.L. Characterization of maize acetyl-coenzyme A carboxylase (1993), Plant Physiol., 101, 499-506.
[Trumble 1995] Trumble, G.E.; Smith, M.A.; Winder, W.W. Purification and characterization of rat skeletal muscle acetyl-CoA carboxylase (1995), Eur. J. Biochem., 231, 192-198.
[Nenortas 1996] Nenortas, E.; Beckett, D. Purification and characterization of intact and truncated forms of the Escherichia coli biotin carboxyl carrier subunit of acetyl-CoA carboxylase (1996), J. Biol. Chem., 271, 7559-7567.
[Chapman-Smith 1994] Chapman-Smith, A.; Turner, D.L.; Cronan, J.E.; Morris, T.W.; Wallace, J.C. Expression, biotinylation and purification of a biotin-domain peptide from the biotin carboxy carrier protein of Escherichia coli acetyl-CoA carboxylase (1994), Biochem. J., 302, 881-887.
[Abu-Elheiga 1997] Abu-Elheiga, L.; Almarza-Ortega, D.B.; Baldini, A.; Wakil, S.J. Human acetyl-CoA carboxylase 2. Molecular cloning, characterization, chromosomal mapping, and evidence for two isoforms (1997), J. Biol. Chem., 272, 10669-10677.
[Ke 1997] Ke, J.; Choi, J.K.; Smith, M.; Horner, H.T.; Nikolau, B.J.; Wurtele, E.S. Structure of the CAC1 gene and in situ characterization of its expression. The Arabidopsis thaliana gene coding for the biotin-containing subunit of the plastidic acetyl-coenzyme A carboxylase (1997), Plant Physiol., 113, 357-365.
[Barber 1995] Barber, M.C.; Travers, M.T. Cloning and characterisation of multiple acetyl-CoA carboxylase transcripts in ovine adipose tissue (1995), Gene, 154, 271-275.
[Herbert 1994] Herbert, D.; Alban, C.; Cole, D.J.; Pallett, K.E.; Harwood, J.L. Characteristics of two forms of acetyl-CoA carboxylase from maize leaves (1994), Biochem. Soc. Trans., 22, 261S.
[Kozaki 1999] Kozaki, A.; Sasaki, Y. Light-dependent changes in redox status of the plastidic acetyl-CoA carboxylase and its regulatory component (1999), Biochem. J., 339, 541-546.
[Price 2003] Price, L.J.; Herbert, D.; Moss, S.R.; Cole, D.J.; Harwood, J.L. Graminicide insensitivity correlates with herbicide-binding co-operativity on acetyl-CoA carboxylase isoforms (2003), Biochem. J., 375, 415-423.
[Travers 2003] Travers, M.T.; Vallance, A.J.; Clegg, R.A.; Thomson, R.; Price, N.T.; Barber, M.C. Characterisation of an N-terminal variant of acetyl-CoA carboxylase-alpha: expression in human tissues and evolutionary aspects (2003), Biochim. Biophys. Acta, 1634, 97-106.
[Hugler 2003] Hugler, M.; Krieger, R.S.; Jahn, M.; Fuchs, G. Characterization of acetyl-CoA/propionyl-CoA carboxylase in Metallosphaera sedula. Carboxylating enzyme in the 3-hydroxypropionate cycle for autotrophic carbon fixation (2003), Eur. J. Biochem., 270, 736-744.
[Kimura 2000] Kimura, Y.; Miyake, R.; Tokumasu, Y.; Sato, M. Molecular cloning and characterization of two genes for the biotin carboxylase and carboxyltransferase subunits of acetyl coenzyme A carboxylase in Myxococcus xanthus (2000), J. Bacteriol., 182, 5462-5469.
[Reverdatto 1999] Reverdatto, S.; Beilinson, V.; Nielsen, N.C. A multisubunit acetyl coenzyme A carboxylase from soybean (1999), Plant Physiol., 119, 961-978.
[Zagnitko 2001] Zagnitko, O.; Jelenska, J.; Tevzadze, G.; Haselkorn, R.; Gornicki, P. An isoleucine/leucine residue in the carboxyltransferase domain of acetyl-CoA carboxylase is critical for interaction with aryloxyphenoxypropionate and cyclohexanedione inhibitors (2001), Proc. Natl. Acad. Sci. USA, 98, 6617-6622.
[Zhang 2003] Zhang, H.; Yang, Z.; Shen, Y.; Tong, L. Crystal structure of the carboxyltransferase domain of acetyl-coenzyme A carboxylase (2003), Science, 299, 2064-2067.
[Baez-Saldana 2004] Baez-Saldana, A.; Zendejas-Ruiz, I.; Revilla-Monsalve, C.; Islas-Andrade, S.; Cardenas, A.; Rojas-Ochoa, A.; Vilches, A.; Fernandez-Mejia, C. Effects of biotin on pyruvate carboxylase, acetyl-CoA carboxylase, propionyl-CoA carboxylase, and markers for glucose and lipid homeostasis in type 2 diabetic patients and nondiabetic subjects (2004), Am. J. Clin. Nutr., 79, 238-243.
[Weatherly 2004] Weatherly, S.C.; Volrath, S.L.; Elich, T.D. Expression and characterization of recombinant fungal acetyl-CoA carboxylase and isolation of a soraphen-binding domain (2004), Biochem. J., 380, 105-110.
[Diacovich 2004] Diacovich, L.; Mitchell, D.L.; Pham, H.; Gago, G.; Melgar, M.M.; Khosla, C.; Gramajo, H.; Tsai, S.C. Crystal structure of the beta-subunit of acyl-CoA carboxylase: structure-based engineering of substrate specificity (2004), Biochemistry, 43, 14027-14036.
[Vlasova 2005] Vlasova, T.I.; Stratton, S.L.; Wells, A.M.; Mock, N.I.; Mock, D.M. Biotin deficiency reduces expression of SLC19A3, a potential biotin transporter, in leukocytes from human blood (2005), J. Nutr., 135, 42-47.
[Dunn 2004] Dunn, M.F.; Araiza, G.; Mora, J. Biochemical characterization of a Rhizobium etli monovalent cation-stimulated acyl-coenzyme A carboxylase with a high substrate specificity constant for propionyl-coenzyme A (2004), Microbiology, 150, 399-406.
[Shen 2004] Shen, Y.; Volrath, S.L.; Weatherly, S.C.; Elich, T.D.; Tong, L. A mechanism for the potent inhibition of eukaryotic acetyl-coenzyme A carboxylase by soraphen A, a macrocyclic polyketide natural product (2004), Mol. Cell, 16, 881-891.
[Barber 2005] Barber, M.C.; Price, N.T.; Travers, M.T. Structure and regulation of acetyl-CoA carboxylase genes of metazoa (2005), Biochim. Biophys. Acta, 1733, 1-28.
[Sasaki 2004] Sasaki, Y.; Nagano, Y. Plant acetyl-CoA carboxylase: structure, biosynthesis, regulation, and gene manipulation for plant breeding (2004), Biosci. Biotechnol. Biochem., 68, 1175-1184.
[Tong 2005] Tong, L. Acetyl-coenzyme A carboxylase: crucial metabolic enzyme and attractive target for drug discovery (2005), Cell. Mol. Life Sci., 62, 1784-1803.
[Baud 2004] Baud, S.; Bellec, Y.; Miquel, M.; Bellini, C.; Caboche, M.; Lepiniec, L.; Faure, J.D.; Rochat, C. Gurke and pasticcino3 mutants affected in embryo development are impaired in acetyl-CoA carboxylase (2004), EMBO Rep., 5, 515-520.
[Shukla 2004] Shukla, A.; Nycholat, C.; Subramanian, M.V.; Anderson, R.J.; Devine, M.D. Use of resistant ACCase mutants to screen for novel inhibitors against resistant and susceptible forms of ACCase from grass weeds (2004), J. Agric. Food Chem., 52, 5144-5150.
[Hoja 2004] Hoja, U.; Marthol, S.; Hofmann, J.; Stegner, S.; Schulz, R.; Meier, S.; Greiner, E.; Schweizer, E. HFA1 encoding an organelle-specific acetyl-CoA carboxylase controls mitochondrial fatty acid synthesis in Saccharomyces cerevisiae (2004), J. Biol. Chem., 279, 21779-21786.
[James 2004] James, E.S.; Cronan, J.E. Expression of two Escherichia coli acetyl-CoA carboxylase subunits is autoregulated (2004), J. Biol. Chem., 279, 2520-2527.
[Freiberg 2004] Freiberg, C.; Brunner, N.A.; Schiffer, G.; Lampe, T.; Pohlmann, J.; Brands, M.; Raabe, M.; Habich, D.; Ziegelbauer, K. Identification and characterization of the first class of potent bacterial acetyl-CoA carboxylase inhibitors with antibacterial activity (2004), J. Biol. Chem., 279, 26066-26073.
[Lee 2004] Lee, S.S.; Jeong, W.J.; Bae, J.M.; Bang, J.W.; Liu, J.R.; Harn, C.H. Characterization of the plastid-encoded carboxyltransferase subunit (accD) gene of potato (2004), Mol. Cells, 17, 422-429.
[Klaus 2004] Klaus, D.; Ohlrogge, J.B.; Neuhaus, H.E.; Dormann, P. Increased fatty acid production in potato by engineering of acetyl-CoA carboxylase (2004), Planta, 219, 389-396.
[Zhang 2004a] Zhang, H.; Tweel, B.; Tong, L. Molecular basis for the inhibition of the carboxyltransferase domain of acetyl-coenzyme-A carboxylase by haloxyfop and diclofop (2004), Proc. Natl. Acad. Sci. USA, 101, 5910-5915.
[Oh 2005] Oh, W.; Abu-Elheiga, L.; Kordari, P.; Gu, Z.; Shaikenov, T.; Chirala, S.S.; Wakil, S.J. Glucose and fat metabolism in adipose tissue of acetyl-CoA carboxylase 2 knockout mice (2005), Proc. Natl. Acad. Sci. USA, 102, 1384-1389.
[Zhang 2004b] Zhang, H.; Tweel, B.; Li, J.; Tong, L. Crystal structure of the carboxyltransferase domain of acetyl-coenzyme A carboxylase in complex with CP-640186 (2004), Structure, 12, 1683-1691.
[Chen 2007] Chen, J.; Jeppesen, P.B.; Nordentoft, I.; Hermansen, K. Stevioside improves pancreatic beta-cell function during glucotoxicity via regulation of acetyl-CoA carboxylase (2007), Am. J. Physiol. Endocrinol. Metab., 292, E1906-E1916.
[Brownsey 2006] Brownsey, R.W.; Boone, A.N.; Elliott, J.E.; Kulpa, J.E.; Lee, W.M. Regulation of acetyl-CoA carboxylase (2006), Biochem. Soc. Trans., 34, 223-227.
[Bilder 2006] Bilder, P.; Lightle, S.; Bainbridge, G.; Ohren, J.; Finzel, B.; Sun, F.; Holley, S.; Al-Kassim, L.; Spessard, C.; Melnick, M.; Newcomer, M.; Waldrop, G.L. The structure of the carboxyltransferase component of acetyl-CoA carboxylase reveals a zinc-binding motif unique to the bacterial enzyme (2006), Biochemistry, 45, 1712-1722.
[Tong 2006] Tong, L.; Harwood, H.J. Acetyl-coenzyme A carboxylases: versatile targets for drug discovery (2006), J. Cell. Biochem., 99, 1476-1488.
[Wright 2006] Wright, T.C.; Cant, J.P.; Brenna, J.T.; McBride, B.W. Acetyl CoA carboxylase shares control of fatty acid synthesis with fatty acid synthase in bovine mammary homogenate (2006), J. Dairy Sci., 89, 2552-2558.
[Pornprom 2006] Pornprom, T.; Mahatamnuchoke, P.; Usui, K. The role of altered acetyl-CoA carboxylase in conferring resistance to fenoxaprop-P-ethyl in Chinese sprangletop (Leptochloa chinensis (L.) Nees) (2006), Pest Manag. Sci., 62, 1109-1115.
[Cheng 2007] Cheng, D.; Chu, C.H.; Chen, L.; Feder, J.N.; Mintier, G.A.; Wu, Y.; Cook, J.W.; Harpel, M.R.; Locke, G.A.; An, Y.; Tamura, J.K. Expression, purification, and characterization of human and rat acetyl coenzyme A carboxylase (ACC) isozymes (2007), Protein Expr. Purif., 51, 11-21.
[Kim 2007] Kim, K.W.; Yamane, H.; Zondlo, J.; Busby, J.; Wang, M. Expression, purification, and characterization of human acetyl-CoA carboxylase 2 (2007), Protein Expr. Purif., 53, 16-23.
[Ray 2009] Ray, H.; Suau, F.; Vincent, A.; Dalla Venezia, N. Cell cycle regulation of the BRCA1/acetyl-CoA-carboxylase complex (2009), Biochem. Biophys. Res. Commun., 378, 615-619.
[Shinde 2008] Shinde, P.; Srivastava, S.K.; Odedara, R.; Tuli, D.; Munshi, S.; Patel, J.; Zambad, S.P.; Sonawane, R.; Gupta, R.C.; Chauthaiwale, V.; Dutt, C. Synthesis of spiro[chroman-2,4-piperidin]-4-one derivatives as acetyl-CoA carboxylase inhibitors (2008), Bioorg. Med. Chem. Lett., 19, 949-953.
[Gybina 2008] Gybina, A.A.; Prohaska, J.R. Copper deficiency results in AMP-activated protein kinase activation and acetyl-CoA carboxylase phosphorylation in rat cerebellum (2008), Brain Res., 1204, 69-76.
[Ronnebaum 2008] Ronnebaum, S.M.; Joseph, J.W.; Ilkayeva, O.; Burgess, S.C.; Lu, D.; Becker, T.C.; Sherry, A.D.; Newgard, C.B. Chronic suppression of acetyl-CoA carboxylase 1 in beta-cells impairs insulin secretion via inhibition of glucose rather than lipid metabolism (2008), J. Biol. Chem., 283, 14248-14256.
[Cao 2008] Cao, C.; Lu, S.; Kivlin, R.; Wallin, B.; Card, E.; Bagdasarian, A.; Tamakloe, T.; Chu, W.M.; Guan, K.L.; Wan, Y. AMP-activated protein kinase contributes to UV- and H2O2-induced apoptosis in human skin keratinocytes (2008), J. Biol. Chem., 283, 28897-28908.
[Federica 2008] Federica, S.; Francesco, N.; Giovanna, D.M.; Carmela, S.M.; Gennaro, C.; Carmela, T.; Bianca, M. Identification of novel single nucleotide polymorphisms in promoter III of the acetyl-CoA carboxylase-{alpha} gene in goats affecting milk production traits (2008), J. Hered., 100, 386-389.
[Cesquini 2008] Cesquini, M.; Stoppa, G.R.; Prada, P.O.; Torsoni, A.S.; Romanatto, T.; Souza, A.; Saad, M.J.; Velloso, L.A.; Torsoni, M.A. Citrate diminishes hypothalamic acetyl-CoA carboxylase phosphorylation and modulates satiety signals and hepatic mechanisms involved in glucose homeostasis in rats (2008), Life Sci., 82, 1262-1271.
[Swierczynski 2008] Swierczynski, J.; Goyke, E.; Korczynska, J.; Jankowski, Z. Acetyl-CoA carboxylase and fatty acid synthase activities in human hypothalamus (2008), Neurosci. Lett., 444, 209-211.
[Delye 2008] Delye, C.; Matejicek, A.; Michel, S. Cross-resistance patterns to ACCase-inhibiting herbicides conferred by mutant ACCase isoforms in Alopecurus myosuroides Huds. (black-grass), re-examined at the recommended herbicide field rate (2008), Pest Manag. Sci., 64, 1179-1186.
[Benson 2008] Benson, B.K.; Meades, G.J.; Grove, A.; Waldrop, G.L. DNA inhibits catalysis by the carboxyltransferase subunit of acetyl-CoA carboxylase: implications for active site communication (2008), Protein Sci., 17, 34-42.
[Kaushik 2009] Kaushik, V.K.; Kavana, M.; Volz, J.M.; Weldon, S.C.; Hanrahan, S.; Xu, J.; Caplan, S.L.; Hubbard, B.K. Characterization of recombinant human acetyl-CoA carboxylase-2 steady-state kinetics (2009), Biochim. Biophys. Acta, 1794, 961-967.
[Haque 2009] Haque, T.S.; Liang, N.; Golla, R.; Seethala, R.; Ma, Z.; Ewing, W.R.; Cooper, C.B.; Pelleymounter, M.A.; Poss, M.A.; Cheng, D. Potent biphenyl- and 3-phenyl pyridine-based inhibitors of acetyl-CoA carboxylase (2009), Bioorg. Med. Chem. Lett., 19, 5872-5876.
[Chonan 2009] Chonan, T.; Oi, T.; Yamamoto, D.; Yashiro, M.; Wakasugi, D.; Tanaka, H.; Ohoka-Sugita, A.; Io, F.; Koretsune, H.; Hiratate, A. (4-Piperidinyl)-piperazine: a new platform for acetyl-CoA carboxylase inhibitors (2009), Bioorg. Med. Chem. Lett., 19, 6645-6648.
[Corbett 2010] Corbett, J.W.; Freeman-Cook, K.D.; Elliott, R.; Vajdos, F.; Rajamohan, F.; Kohls, D.; Marr, E.; Zhang, H.; Tong, L.; Tu, M.; Murdande, S.; Doran, S.D.; Houser, J.A.; Song, W.; Jones, C.J.; Coffey, S.B.; Buzon, L.; Minich, M.L.; Dirico, K.J.; Tapley, S.; McPherson, R.K.; Sugarman, E.; Harwood, H.J.; Esler, W. Discovery of small molecule isozyme non-specific inhibitors of mammalian acetyl-CoA carboxylase 1 and 2 (2010), Bioorg. Med. Chem. Lett., 20, 2383-2388.
[Schreurs 2009] Schreurs, M.; van Dijk, T.H.; Gerding, A.; Havinga, R.; Reijngoud, D.J.; Kuipers, F. Soraphen, an inhibitor of the acetyl-CoA carboxylase system, improves peripheral insulin sensitivity in mice fed a high-fat diet (2009), Diabetes Obes. Metab., 11, 987-991.
[Chen 2009] Chen, C.H.; Chang, M.Y.; Lin, Y.S.; Lin, D.G.; Chen, S.W.; Chao, P.M. A herbal extract with acetyl-coenzyme A carboxylase inhibitory activity and its potential for treating metabolic syndrome (2009), Metab. Clin. Exp., 58, 1297-1305.
[Delye 2010] Delye, C.; Michel, S.; Berard, A.; Chauvel, B.; Brunel, D.; Guillemin, J.P.; Dessaint, F.; Le Corre, V. Geographical variation in resistance to acetyl-coenzyme A carboxylase-inhibiting herbicides across the range of the arable weed Alopecurus myosuroides (black-grass) (2010), New Phytol., 186, 1005-1017.
[Petit 2010] Petit, C.; Bay, G.; Pernin, F.; Delye, C. Prevalence of cross- or multiple resistance to the acetyl-coenzyme A carboxylase inhibitors fenoxaprop, clodinafop and pinoxaden in black-grass (Alopecurus myosuroides Huds.) in France (2010), Pest Manag. Sci., 66, 168-177.
[Scaglia 2009] Scaglia, N.; Chisholm, J.W.; Igal, R.A. Inhibition of stearoyl-CoA desaturase-1 inactivates acetyl-CoA carboxylase and impairs proliferation in cancer cells: role of AMPK (2009), PLoS ONE, 4, e6812.
[Xiang 2009] Xiang, S.; Callaghan, M.M.; Watson, K.G.; Tong, L. A different mechanism for the inhibition of the carboxyltransferase domain of acetyl-coenzyme A carboxylase by tepraloxydim (2009), Proc. Natl. Acad. Sci. USA, 106, 20723-20727.
[Arabolaza 2010] Arabolaza, A.; Shillito, M.E.; Lin, T.W.; Diacovich, L.; Melgar, M.; Pham, H.; Amick, D.; Gramajo, H.; Tsai, S.C. Crystal structures and mutational analyses of acyl-CoA carboxylase beta subunit of Streptomyces coelicolor (2010), Biochemistry, 49, 7367-7376.
[Chonan 2010] Chonan, T.; Tanaka, H.; Yamamoto, D.; Yashiro, M.; Oi, T.; Wakasugi, D.; Ohoka-Sugita, A.; Io, F.; Koretsune, H.; Hiratate, A. Design and synthesis of disubstituted (4-piperidinyl)-piperazine derivatives as potent acetyl-CoA carboxylase inhibitors (2010), Bioorg. Med. Chem. Lett., 20, 3965-3968.
[Chonan 2011] Chonan, T.; Wakasugi, D.; Yamamoto, D.; Yashiro, M.; Oi, T.; Tanaka, H.; Ohoka-Sugita, A.; Io, F.; Koretsune, H.; Hiratate, A. Discovery of novel (4-piperidinyl)-piperazines as potent and orally active acetyl-CoA carboxylase 1/2 non-selective inhibitors: F-Boc and triF-Boc groups are acid-stable bioisosteres for the Boc group (2011), Bioorg. Med. Chem., 19, 1580-1593.
[Bengtsson 2011] Bengtsson, C.; Blaho, S.; Saitton, D.B.; Brickmann, K.; Broddefalk, J.; Davidsson, O.; Drmota, T.; Folmer, R.; Hallberg, K.; Hallen, S.; et al. Design of small molecule inhibitors of acetyl-CoA carboxylase 1 and 2 showing reduction of hepatic malonyl-CoA levels in vivo in obese Zucker rats (2011), Bioorg. Med. Chem., 19, 3039-3053.
[Keil 2010] Keil, S.; Mueller, M.; Zoller, G.; Haschke, G.; Schroeter, K.; Glien, M.; Ruf, S.; Focken, I.; Herling, A.W.; Schmoll, D. Identification and synthesis of novel inhibitors of acetyl-CoA carboxylase with in vitro and in vivo efficacy on fat oxidation (2010), J. Med. Chem., 53, 8679-8687.
[Spencer 2011] Spencer, C.M.; Schafer, X.L.; Moorman, N.J.; Munger, J. Human cytomegalovirus induces the activity and expression of acetyl-coenzyme A carboxylase, a fatty acid biosynthetic enzyme whose inhibition attenuates viral replication (2011), J. Virol., 85, 5814-5824.
[Vigueira 2011] Vigueira, P.A.; Paul, K.S. Requirement for acetyl-CoA carboxylase in Trypanosoma brucei is dependent upon the growth environment (2011), Mol. Microbiol., 80, 117-132.
[Alves 2011] Alves, J.; Westling, L.; Peters, E.C.; Harris, J.L.; Trauger, J.W. Cloning, expression, and enzymatic activity of Acinetobacter baumannii and Klebsiella pneumoniae acetyl-coenzyme A carboxylases (2011), Anal. Biochem., 417, 103-111.
[Kamata 2012a] Kamata, M.; Yamashita, T.; Kina, A.; Funata, M.; Mizukami, A.; Sasaki, M.; Tani, A.; Funami, M.; Amano, N.; Fukatsu, K. Design, synthesis, and structure-activity relationships of novel spiro-piperidines as acetyl-CoA carboxylase inhibitors (2012), Bioorg. Med. Chem. Lett., 22, 3643-3647.
[Kamata 2012b] Kamata, M.; Yamashita, T.; Kina, A.; Tawada, M.; Endo, S.; Mizukami, A.; Sasaki, M.; Tani, A.; Nakano, Y.; Watanabe, Y.; Furuyama, N.; Funami, M.; Amano, N.; Fukatsu, K. Symmetrical approach of spiro-pyrazolidinediones as acetyl-CoA carboxylase inhibitors (2012), Bioorg. Med. Chem. Lett., 22, 4769-4772.
[Rajamohan 2011] Rajamohan, F.; Marr, E.; Reyes, A.R.; Landro, J.A.; Anderson, M.D.; Corbett, J.W.; Dirico, K.J.; Harwood, J.H.; Tu, M.; Vajdos, F.F. Structure-guided inhibitor design for human acetyl-coenzyme A carboxylase by interspecies active site conversion (2011), J. Biol. Chem., 286, 41510-41519.
[Galdieri 2012] Galdieri, L.; Vancura, A. Acetyl-CoA carboxylase regulates global histone acetylation (2012), J. Biol. Chem., 287, 23865-23876.
[Bourbeau 2013] Bourbeau, M.P.; Siegmund, A.; Allen, J.G.; Shu, H.; Fotsch, C.; Bartberger, M.D.; Kim, K.W.; Komorowski, R.; Graham, M.; Busby, J.; Wang, M.; Meyer, J.; Xu, Y.; Salyers, K.; Fielden, M.; Veniant, M.M.; Gu, W. Piperazine oxadiazole inhibitors of acetyl-CoA carboxylase (2013), J. Med. Chem., 56, 10132-10141.
[Hwang 2014] Hwang, I.W.; Makishima, Y.; Kato, T.; Park, S.; Terzic, A.; Park, E.Y. Human acetyl-CoA carboxylase 2 expressed in silkworm Bombyx mori exhibits posttranslational biotinylation and phosphorylation (2014), Appl. Microbiol. Biotechnol., 98, 8201-8209 .
[Monteuuis 2017] Monteuuis, G.; Suomi, F.; Keraetaer, J.M.; Masud, A.J.; Kastaniotis, A.J. A conserved mammalian mitochondrial isoform of acetyl-CoA carboxylase ACC1 provides the malonyl-CoA essential for mitochondrial biogenesis in tandem with ACSF3 (2017), Biochem. J., 474, 3783-3797 .
[Chuakrut 2003b] Chuakrut, S.; Arai, H.; Ishii, M.; Igarashi, Y. Characterization of a bifunctional archaeal acyl coenzyme A carboxylase (2003), J. Bacteriol., 185, 938-947 .
[Haq 2017] Haq, S.; Bachvaroff, T.; Place, A. Characterization of acetyl-CoA carboxylases in the basal dinoflagellate Amphidinium carterae (2017), Mar. Drugs, 15, e149 .
[Hunkeler 2016] Hunkeler, M.; Stuttfeld, E.; Hagmann, A.; Imseng, S.; Maier, T. The dynamic organization of fungal acetyl-CoA carboxylase (2016), Nat. Commun., 7, 11196 .
[Laforest 2017] Laforest, M.; Soufiane, B.; Simard, M.J.; Obeid, K.; Page, E.; Nurse, R.E. Acetyl-CoA carboxylase overexpression in herbicide-resistant large crabgrass (Digitaria sanguinalis) (2017), Pest Manag. Sci., 73, 2227-2235 .
[Runguphan 2014] Runguphan, W.; Keasling, J. Metabolic engineering of Saccharomyces cerevisiae for production of fatty acid-derived biofuels and chemicals (2014), Metab. Eng., 21, 103-113 .